1,10-phenanthroline
Mus musculus, Comparative Toxicogenomics Database, MeSH C025205

1,10-phenanthroline results in increased stability of mRNA:
- Cyp1a1 (PMID 19896525)

1,10-phenanthroline affects the folding of protein:
- Trp53 (PMID 8467489)

Interactions in context:
- [1,10-phenanthroline co-treated with cupric chloride] inhibits the reaction [Benzo(a)pyrene results in increased expression of CYP1A1 mRNA] (PMID 19896525)
- [1,10-phenanthroline co-treated with cupric chloride] inhibits the reaction [Benzo(a)pyrene results in increased expression of CYP1A1 protein] (PMID 19896525)
- 1,10-phenanthroline inhibits the reaction [Benzo(a)pyrene results in increased expression of CYP1A1 protein] (PMID 19896525)
- ferric chloride inhibits the reaction [1,10-phenanthroline inhibits the reaction [Benzo(a)pyrene results in increased expression of CYP1A1 protein]] (PMID 19896525)
- zinc chloride inhibits the reaction [1,10-phenanthroline inhibits the reaction [Benzo(a)pyrene results in increased expression of CYP1A1 protein]] (PMID 19896525)
- HIF1A protein promotes the reaction [1,10-phenanthroline results in increased expression of VEGFA protein] (PMID 19502547)
- 1,10-phenanthroline inhibits the reaction [PLAU protein results in increased activity of MMP9 protein] (PMID 20177776)

Effects on cell and tissue processes:
- 1,10-phenanthroline results in decreased cell population proliferation, in B-Lymphocytes, Cells, Cultured (PMID 7928003)
- 1,10-phenanthroline results in increased positive regulation of retinoic acid receptor signaling pathway, in Embryo, Mammalian, Fibroblasts, Cell Line (PMID 26820057)
